Pnlip (MGI:MGI:97722)
GO-CAM causal activity model. Organism: Mus musculus.

Annotated activities:
- Pnlip acts causally upstream of or within intestinal cholesterol absorption [mutant phenotype: PMID 12915407]